# Oxfendazole
Organism: Homo sapiens

Receptors in cell-cell communication lists:
1. ABCG2 (Broad substrate specificity ATP-binding cassette transporter ABCG2): listed by MetaLinksDB; metabolite inhibition; score 700